ZGPAT: innate immunity interactions
Curated in InnateDB. Organism: Homo sapiens.

- AES interacts with ZGPAT (physical association). two hybrid, PMID 25416956